TRPC4AP: innate immunity interactions
Curated in InnateDB. Organism: Homo sapiens.

- IKBKB physically interacts with TRPC4AP (physical interaction). gst pull down, PMID 14585990; anti tag coimmunoprecipitation, fibroblast, kidney, PMID 14585990
- IKBKG physically interacts with TRPC4AP (physical interaction). affinity chromatography technology, PMID 14585990
- IKBKG physically interacts with TRPC4AP (physical interaction). anti tag coimmunoprecipitation, fibroblast, kidney, PMID 14585990
- RIPK1 physically interacts with TRPC4AP (physical interaction). anti tag coimmunoprecipitation, kidney cell line, PMID 14585990; gst pull down, fibroblast, kidney cell line, PMID 14585990
- TRADD physically interacts with TRPC4AP (physical interaction). anti tag coimmunoprecipitation, kidney cell line, PMID 14585990; gst pull down, fibroblast, kidney cell line, PMID 14585990
- TRPC4AP interacts with CUL4A (physical association). affinity chromatography technology, PMID 16964240; affinity chromatography technology, PMID 20551172; affinity chromatography technology, PMID 21145461; anti tag coimmunoprecipitation, epithelial cell, embryonic kidney cell line, PMID 21145461
- TRPC4AP physically interacts with CHUK (physical interaction). anti tag coimmunoprecipitation, kidney cell line, PMID 14585990; gst pull down, fibroblast, kidney cell line, PMID 14585990
- TRPC4AP physically interacts with TRAF2 (physical interaction). anti tag coimmunoprecipitation, kidney cell line, PMID 14585990; gst pull down, fibroblast, kidney cell line, PMID 14585990